Ethanolamine
Rattus norvegicus, Comparative Toxicogenomics Database, MeSH D019856

Interactions in context:
- [3-deazaadenosine co-treated with Ethanolamine] results in decreased secretion of APOB protein alternative form (PMID 8944747)
- [Bezafibrate co-treated with Ethanolamine] results in decreased secretion of APOB protein alternative form (PMID 8944747)
- [Clofibric Acid co-treated with Ethanolamine] results in decreased secretion of APOB protein alternative form (PMID 8944747)
- [3-deazaadenosine co-treated with Ethanolamine] results in decreased secretion of APOE protein (PMID 8944747)
- [Bezafibrate co-treated with Ethanolamine] results in decreased secretion of APOE protein (PMID 8944747)
- [Clofibric Acid co-treated with Ethanolamine] results in decreased secretion of APOE protein (PMID 8944747)
- PNLIPRP2 protein results in increased metabolism of Ethanolamine (PMID 9822688)

Effects on cell and tissue processes:
- [Benzo(a)pyrene affects ethanolamine metabolic process] which results in decreased abundance of Ethanolamine, in Lung (PMID 36736873)
- [Clay affects ethanolamine metabolic process] which results in increased abundance of Ethanolamine, in Liver (PMID 34517062)
- [ershiwuwei shanhu affects ethanolamine metabolic process] which results in decreased abundance of Ethanolamine, in Liver (PMID 34517062)
- [ershiwuwei shanhu affects ethanolamine metabolic process] which results in increased abundance of Ethanolamine, in Kidney (PMID 34517062)
- [Saccharin affects metabolic process] which results in decreased abundance of Ethanolamine, in Feces (PMID 35588986)
- [Saccharin affects metabolic process] which results in increased abundance of Ethanolamine, in Feces (PMID 35588986)
